Target: TBC1D3B
Organism: Homo sapiens
Identifier: A6NDS4
Protein name: TBC1 domain family member 3B

Regulation collected from pathway and interaction resources:
1. FOXP3 (Forkhead box protein P3) regulates transcription of TBC1D3B [HTRIdb; PMID 20554955]

Intercellular roles and location: intracellular, plasma membrane